Ortholog: recombination-promoting nuclease RpnA
KEGG ortholog K01157
Symbol: rpnA
EC: 3.1.21.-

Functional classification
KEGG Orthology (KO) > Brite Hierarchies > Protein families: genetic information processing > DNA repair and recombination proteins
DNA repair and recombination proteins > Prokaryotic type > TLS (translesion DNA synthesis) factors > Other SOS response factors

Genes in model organisms
Escherichia coli K-12 MG1655: rpnA

Cross-references
COG: COG5464
GO: 1990238

References
Kingston AW et al. Rpn (YhgA-Like) Proteins of Escherichia coli K-12 and Their Contribution to RecA-Independent Horizontal Transfer. J Bacteriol 199:e00787-16 (2017) doi:10.1128/JB.00787-16
